Reaction: H+ + NADPH + O2 + Bromobenzene <-> H2O + NADP+ + Bromobenzene-3,4-oxide (SABIO-RK)